Predicted Trp-dependent IAA biosynthetic pathway
MM31/EIR1 promotes lateral root formation in Arabidopsis. Hiroaki Honda, et al. Plant Signal Behav. 2011 Jul;6(7):968-973. PMC3257771, F1
